4-phenylphenol
Mus musculus, Comparative Toxicogenomics Database, MeSH C019046

Interactions in context:
- 4-phenylphenol binds to and results in increased activity of PPARG protein (PMID 33049310)
